Regulon: rsfA regulon
Organism: Bacillus subtilis subsp. subtilis str. 168
Source: Abasy Atlas
Regulator gene: BSU37620, prespore-specific transcription regulatory gene

Activated targets (1):
- katX (BSU38630), catalase X: weak evidence

Repressed targets (1):
- rsfA (BSU37620), prespore-specific transcriptional regulator RsfA: weak evidence
